Candidate Homo sapiens genes, from OCR of the figure and alias matching: PML, RARA, SUMO1, PIAS3, ERG, PIAS1, AR, SENP1, PIAS2

Caption: Examples of SUMO-modification regulation of key oncogenic substrates. (A) SUMOylation of PML-RARα in K160 and recruitment of co-repressors is required for APL cell differentiation blockade, self-renewal and immortalization. (B) PIAS3 promotes transactivation of estrogen receptor α (ERα) and proliferation of breast cancer cells via SUMO-dependent and independent mechanisms, whereas PIAS1 has a predominantly repressive effect on ERα. (C) SENP1-mediated deSUMOylation of androgen receptor (AR) promotes AR-dependent transactivation and proliferation of prostate cancer cells that is counteracted by PIAS1- and PIAS2-induced SUMO1-modification of AR.
Paper: Therapeutic Potential of Targeting the SUMO Pathway in Cancer. Antti Kukkula, et al. Cancers (Basel). 2021 Sep;13(17):4402. PMC8431684, F2
Pathway figure: Therapeutic Potential of Targeting the SUMO Pathway in Cancer
